RBM28 (Homo sapiens): relations recorded in PhosphoSitePlus

RBM28 has its phosphorylation controlled by CHEK1 [PMID 18669648, 20860994, 21712546, 34953860]; CHEK2 [PMID 18669648, 20860994, 21712546, 34953860].